Curated chemical-gene interactions, Comparative Toxicogenomics Database
Organism: Mus musculus

The compound results in increased expression of mRNA:
- Acaca, Cd36, Cpt1a, Cyp4a10, Cyp4a14, Fasn, Ldlr, Pparg, Scd1, Slc27a1 (PMID 27806127)
- Cyp1a2, Cyp2a4, Cyp2b10, Cyp2c29, Cyp2c37 (PMID 30503582)
- Cyp2a5 (PMID 11038160)
- Cyp3a11 (PMID 20869979)

The compound results in increased activity of protein:
- Alpl, Got1, Gpt (PMID 25886055)
- Cyp2a5 (PMID 11038160)
- CYP3A4 (PMID 20361990)
- Gsr (PMID 20848779)
- Nr1i2 (PMID 18692084)
- Por (PMID 12051692)

The compound results in decreased expression of mRNA:
- Cyp2b9, Cyp2d22, Cyp2d9, Cyp2e1 (PMID 30503582)
- Tjp1, Tjp2 (PMID 19577586)

The compound results in decreased expression of protein:
- Abcb11, Slc10a1 (PMID 25886055)

The compound affects the localization of protein:
- Ocln, Tjp1 (PMID 19577586)

The compound results in increased expression of protein:
- Cyp3a11 (PMID 23153560)

The compound results in decreased activity of protein:
- Nfe2l2 (PMID 33412187)

The compound binds to gene mutant form:
- Nr1i2 (PMID 22467028)

Interactions in context:
- [the compound co-treated with Isoniazid] results in decreased expression of ABCB11 protein (PMID 25886055)
- [the compound affects the susceptibility to Dietary Fats] which results in decreased expression of ADIPOQ mRNA (PMID 33412187)
- [the compound co-treated with Isoniazid] results in increased activity of ALPL protein (PMID 25886055)
- [Monocrotaline co-treated with the compound co-treated with Phenytoin co-treated with PRKDC] results in increased expression of ANXA5 mRNA (PMID 21224054)
- [the compound co-treated with Cobicistat] results in increased expression of ATF3 mRNA (PMID 33629115)
- [Monocrotaline co-treated with the compound co-treated with Phenytoin co-treated with PRKDC] results in decreased expression of ATM mRNA (PMID 21224054)
- [Monocrotaline co-treated with the compound co-treated with Phenytoin co-treated with PRKDC] results in decreased expression of ATM protein (PMID 21224054)
- [Isoniazid co-treated with the compound] results in increased expression of BAX protein (PMID 21419764)
- [Monocrotaline co-treated with the compound co-treated with Phenytoin co-treated with PRKDC] results in increased expression of BAX mRNA (PMID 21224054)
- [the compound co-treated with Cobicistat] results in increased expression of BAX mRNA (PMID 33629115)
- Ursodeoxycholic Acid inhibits the reaction [[Isoniazid co-treated with the compound] results in increased expression of BAX protein] (PMID 21419764)
- [Isoniazid co-treated with the compound] results in decreased expression of BCL2 protein (PMID 21419764)
- Ursodeoxycholic Acid inhibits the reaction [[Isoniazid co-treated with the compound] results in decreased expression of BCL2 protein] (PMID 21419764)
- [Monocrotaline co-treated with the compound co-treated with Phenytoin co-treated with PRKDC] results in increased expression of BCL2L1 mRNA (PMID 21224054)
- the compound inhibits the reaction [Rotenone results in increased cleavage of CASP1 protein] (PMID 26086368)
- HGF protein inhibits the reaction [[Isoniazid co-treated with the compound] results in increased activity of CASP3 protein] (PMID 23764483)
- [Isoniazid co-treated with the compound] results in increased activity of CASP3 protein (PMID 21419764, 23764483)
- Ursodeoxycholic Acid inhibits the reaction [[Isoniazid co-treated with the compound] results in increased activity of CASP3 protein] (PMID 21419764)
- [the compound co-treated with Cobicistat] results in increased expression of CBR3 mRNA (PMID 33629115)
- [Monocrotaline co-treated with the compound co-treated with Phenytoin co-treated with PRKDC] results in decreased expression of CCND1 mRNA (PMID 21224054)
- [Monocrotaline co-treated with the compound co-treated with Phenytoin co-treated with PRKDC] results in increased expression of CCNG1 mRNA (PMID 21224054)
- [Monocrotaline co-treated with the compound co-treated with Phenytoin co-treated with PRKDC] results in increased expression of CDKN1A mRNA (PMID 21224054)
- [Monocrotaline co-treated with the compound co-treated with Phenytoin co-treated with PRKDC] results in increased expression of CDKN1A protein (PMID 21224054)
- [the compound affects the susceptibility to Dietary Fats] which results in decreased expression of CEBPA mRNA (PMID 33412187)
- the compound inhibits the reaction [[INS protein co-treated with Dexamethasone co-treated with 1-Methyl-3-isobutylxanthine co-treated with Rosiglitazone co-treated with Indomethacin] results in increased expression of CEBPA mRNA] (PMID 33412187)
- the compound inhibits the reaction [[INS protein co-treated with Dexamethasone co-treated with 1-Methyl-3-isobutylxanthine co-treated with Rosiglitazone co-treated with Indomethacin] results in increased expression of CEBPA protein] (PMID 33412187)
- [the compound affects the susceptibility to Dietary Fats] which results in decreased expression of CEBPB mRNA (PMID 33412187)
- the compound inhibits the reaction [[INS protein co-treated with Dexamethasone co-treated with 1-Methyl-3-isobutylxanthine co-treated with Rosiglitazone co-treated with Indomethacin] results in increased expression of CEBPB mRNA] (PMID 33412187)
- the compound inhibits the reaction [[INS protein co-treated with Dexamethasone co-treated with 1-Methyl-3-isobutylxanthine co-treated with Rosiglitazone co-treated with Indomethacin] results in increased expression of CEBPB protein] (PMID 33412187)
- [the compound affects the susceptibility to Dietary Fats] which results in decreased expression of CEBPD mRNA (PMID 33412187)
- the compound inhibits the reaction [[INS protein co-treated with Dexamethasone co-treated with 1-Methyl-3-isobutylxanthine co-treated with Rosiglitazone co-treated with Indomethacin] results in increased expression of CEBPD mRNA] (PMID 33412187)
- [the compound binds to NR1I2 gene mutant form] which results in increased expression of CES2A mRNA (PMID 22467028)
- [Monocrotaline co-treated with the compound co-treated with Phenytoin co-treated with PRKDC] results in decreased expression of CHEK2 mRNA (PMID 21224054)
- [Monocrotaline co-treated with the compound co-treated with Phenytoin co-treated with PRKDC] results in increased expression of CXCL10 mRNA (PMID 21224054)
- dendrobine inhibits the reaction [[Isoniazid co-treated with the compound] results in decreased expression of CYP1A2 mRNA] (PMID 32633153)
- dendrobine inhibits the reaction [[Isoniazid co-treated with the compound] results in decreased expression of CYP1A2 protein] (PMID 32633153)
- [Isoniazid co-treated with the compound] results in decreased expression of CYP1A2 mRNA (PMID 32633153)
- [Isoniazid co-treated with the compound] results in decreased expression of CYP1A2 protein (PMID 32633153)
- [[NR1I3 protein co-treated with NR1I2 protein] results in increased susceptibility to the compound] which results in decreased expression of CYP1A2 protein (PMID 25835148)
- [Monocrotaline co-treated with the compound co-treated with Phenytoin co-treated with PRKDC] results in decreased expression of CYP1B1 mRNA (PMID 21224054)
- [Monocrotaline co-treated with the compound co-treated with Phenytoin co-treated with PRKDC] results in decreased expression of CYP2A5 mRNA (PMID 21224054)
- [Monocrotaline co-treated with the compound co-treated with Phenytoin co-treated with PRKDC] results in increased expression of CYP2B10 mRNA (PMID 21224054)
- [[NR1I3 protein co-treated with NR1I2 protein] results in increased susceptibility to the compound] which results in increased expression of CYP2B10 protein (PMID 25835148)
- [Monocrotaline co-treated with the compound co-treated with Phenytoin co-treated with PRKDC] results in decreased expression of CYP2B9 mRNA (PMID 21224054)
- [[NR1I3 protein co-treated with NR1I2 protein] results in increased susceptibility to the compound] which results in increased expression of CYP2C protein (PMID 25835148)
- [Isoniazid co-treated with the compound co-treated with dendrobine] results in decreased expression of CYP2E1 mRNA (PMID 32633153)
- [Isoniazid co-treated with the compound] results in decreased expression of CYP2E1 mRNA (PMID 32633153)
- [[NR1I3 protein co-treated with NR1I2 protein] results in increased susceptibility to the compound] which results in decreased expression of CYP2E1 protein (PMID 25835148)
- [Monocrotaline co-treated with the compound co-treated with Phenytoin co-treated with PRKDC] results in increased expression of CYP3A11 mRNA (PMID 21224054)
- [[NR1I3 protein co-treated with NR1I2 protein] results in increased susceptibility to the compound] which results in increased expression of CYP3A11 protein (PMID 25835148)
- [the compound binds to NR1I2 gene mutant form] which results in increased expression of CYP3A11 mRNA (PMID 22467028)
- sulforaphane inhibits the reaction [the compound results in increased expression of CYP3A11 mRNA] (PMID 23153560)
- [Monocrotaline co-treated with the compound co-treated with Phenytoin co-treated with PRKDC] results in increased expression of CYP3A4 protein (PMID 21224054)
- NR1I2 affects the reaction [the compound results in increased activity of CYP3A4 protein] (PMID 20361990)
- [Monocrotaline co-treated with the compound co-treated with Phenytoin co-treated with PRKDC] results in decreased expression of CYP4A10 mRNA (PMID 21224054)
- [Monocrotaline co-treated with the compound co-treated with Phenytoin co-treated with PRKDC] results in decreased expression of CYP4A14 mRNA (PMID 21224054)
- [Monocrotaline co-treated with the compound co-treated with Phenytoin co-treated with PRKDC] results in decreased expression of CYP7A1 mRNA (PMID 21224054)
- [Monocrotaline co-treated with the compound co-treated with Phenytoin co-treated with PRKDC] results in increased expression of DDIT3 mRNA (PMID 21224054)
- [the compound co-treated with Cobicistat] results in increased expression of DDIT3 mRNA (PMID 33629115)
- [Monocrotaline co-treated with the compound co-treated with Phenytoin co-treated with PRKDC] results in decreased expression of DNAJA1 mRNA (PMID 21224054)
- [Monocrotaline co-treated with the compound co-treated with Phenytoin co-treated with PRKDC] results in increased expression of E2F1 mRNA (PMID 21224054)
- [Monocrotaline co-treated with the compound co-treated with Phenytoin co-treated with PRKDC] results in decreased expression of EGR1 mRNA (PMID 21224054)
- [Monocrotaline co-treated with the compound co-treated with Phenytoin co-treated with PRKDC] results in decreased expression of FASL mRNA (PMID 21224054)
- [Monocrotaline co-treated with the compound co-treated with Phenytoin co-treated with PRKDC] results in decreased expression of FMO1 mRNA (PMID 21224054)
- [Monocrotaline co-treated with the compound co-treated with Phenytoin co-treated with PRKDC] results in decreased expression of FMO4 mRNA (PMID 21224054)
- [Monocrotaline co-treated with the compound co-treated with Phenytoin co-treated with PRKDC] results in increased expression of GADD45A mRNA (PMID 21224054)
- [the compound co-treated with Isoniazid] results in increased activity of GOT1 protein (PMID 25886055)
- dendrobine inhibits the reaction [[Isoniazid co-treated with the compound] results in increased expression of GPT protein] (PMID 32633153)
- [Isoniazid co-treated with the compound] results in increased expression of GPT protein (PMID 32633153)
- [the compound co-treated with Isoniazid] results in increased activity of GPT protein (PMID 25886055)
- the compound inhibits the reaction [Acetaminophen results in increased expression of GPT protein] (PMID 31678598)
- [Monocrotaline co-treated with the compound co-treated with Phenytoin co-treated with PRKDC] results in increased expression of GPX2 mRNA (PMID 21224054)
- [the compound co-treated with Cobicistat] results in increased expression of GPX2 mRNA (PMID 33629115)
- [Monocrotaline co-treated with the compound co-treated with Phenytoin co-treated with PRKDC] results in increased expression of GSTM1 protein (PMID 21224054)
- [Monocrotaline co-treated with the compound co-treated with Phenytoin co-treated with PRKDC] results in increased expression of GSTM3 mRNA (PMID 21224054)
- HGF protein inhibits the reaction [[Isoniazid co-treated with the compound] results in increased abundance of Reactive Oxygen Species] (PMID 23764483)
- [Monocrotaline co-treated with the compound co-treated with Phenytoin co-treated with PRKDC] results in increased expression of HMOX1 mRNA (PMID 21224054)
- [Monocrotaline co-treated with the compound co-treated with Phenytoin co-treated with PRKDC] results in increased expression of HSPA1L mRNA (PMID 21224054)
- [the compound co-treated with Cobicistat] results in increased expression of HSPA5 mRNA (PMID 33629115)
- [Monocrotaline co-treated with the compound co-treated with Phenytoin co-treated with PRKDC] results in increased expression of HSPA8 mRNA (PMID 21224054)
- [Monocrotaline co-treated with the compound co-treated with Phenytoin co-treated with PRKDC] results in increased expression of HSPB1 mRNA (PMID 21224054)
- [Monocrotaline co-treated with the compound co-treated with Phenytoin co-treated with PRKDC] results in decreased expression of HSPD1 mRNA (PMID 21224054)
- [Monocrotaline co-treated with the compound co-treated with Phenytoin co-treated with PRKDC] results in decreased expression of HSPE1 mRNA (PMID 21224054)
- [Monocrotaline co-treated with the compound co-treated with Phenytoin co-treated with PRKDC] results in decreased expression of IL18 mRNA (PMID 21224054)
- [Monocrotaline co-treated with the compound co-treated with Phenytoin co-treated with PRKDC] results in decreased expression of IL1B mRNA (PMID 21224054)
- the compound inhibits the reaction [Rotenone results in increased expression of and results in increased secretion of IL1B protein] (PMID 26086368)
- the compound inhibits the reaction [Rotenone results in increased expression of IL1B mRNA] (PMID 26086368)
- [Monocrotaline co-treated with the compound co-treated with Phenytoin co-treated with PRKDC] results in increased expression of IL6 mRNA (PMID 21224054)
- the compound inhibits the reaction [[INS protein co-treated with Dexamethasone co-treated with 1-Methyl-3-isobutylxanthine co-treated with Rosiglitazone co-treated with Indomethacin] results in increased expression of PPARG mRNA] (PMID 33412187)
- the compound inhibits the reaction [[INS protein co-treated with Dexamethasone co-treated with 1-Methyl-3-isobutylxanthine co-treated with Rosiglitazone co-treated with Indomethacin] results in increased expression of PPARG mRNA alternative form] (PMID 33412187)
- the compound inhibits the reaction [[INS protein co-treated with Dexamethasone co-treated with 1-Methyl-3-isobutylxanthine co-treated with Rosiglitazone co-treated with Indomethacin] results in increased expression of PPARG protein] (PMID 33412187)
- [Monocrotaline co-treated with the compound co-treated with Phenytoin co-treated with PRKDC] results in increased expression of MDM2 mRNA (PMID 21224054)
- [Isoniazid co-treated with the compound] results in increased expression of MIR186 mRNA (PMID 32633153)
- dendrobine inhibits the reaction [[Isoniazid co-treated with the compound] results in increased expression of MIR295 mRNA] (PMID 32633153)
- [Isoniazid co-treated with the compound] results in increased expression of MIR295 mRNA (PMID 32633153)
- [Monocrotaline co-treated with the compound co-treated with Phenytoin co-treated with PRKDC gene mutant form] results in increased expression of MKI67 protein (PMID 21224054)
- the compound inhibits the reaction [arsenite results in increased activity of NFE2L2 protein] (PMID 33412187)
- the compound inhibits the reaction [Rotenone results in increased expression of NLRP3 protein] (PMID 26086368)
- [Monocrotaline co-treated with the compound co-treated with Phenytoin co-treated with PRKDC] results in increased expression of NOS2 mRNA (PMID 21224054)
- the compound affects the localization of and results in increased activity of NR1I2 protein (PMID 27806127)
- the compound promotes the reaction [[NR1I2 protein co-treated with RXRA protein] binds to SULT2A1 promoter] (PMID 12370413)
- [the compound promotes the reaction [[NR1I2 protein co-treated with RXRA protein] binds to SULT2A1 promoter]] which results in increased expression of SULT2A1 mRNA (PMID 12370413)
- [Isoniazid co-treated with the compound] results in decreased expression of PPARA protein (PMID 36347327)
- [Isoniazid co-treated with the compound] results in decreased expression of PPARG protein (PMID 36347327)
- [the compound affects the susceptibility to Dietary Fats] which results in decreased expression of PPARG mRNA (PMID 33412187)
- [the compound affects the susceptibility to Dietary Fats] which results in decreased expression of PPARG mRNA alternative form (PMID 33412187)
- the compound results in increased expression of and affects the localization of PPARG protein (PMID 27806127)
- [Monocrotaline co-treated with the compound co-treated with Phenytoin co-treated with PRKDC] results in decreased expression of RAD50 mRNA (PMID 21224054)
- [Monocrotaline co-treated with the compound co-treated with Phenytoin co-treated with PRKDC] results in decreased expression of TNFSF10 mRNA (PMID 21224054)
- [Monocrotaline co-treated with the compound co-treated with Phenytoin co-treated with PRKDC] results in decreased expression of TRADD mRNA (PMID 21224054)
- [Monocrotaline co-treated with the compound co-treated with Phenytoin co-treated with PRKDC] results in decreased expression of XRCC4 mRNA (PMID 21224054)
- [Monocrotaline co-treated with the compound co-treated with Phenytoin co-treated with PRKDC] results in increased expression of SERPINE1 mRNA (PMID 21224054)
- [Monocrotaline co-treated with the compound co-treated with Phenytoin co-treated with PRKDC] results in increased expression of UNG mRNA (PMID 21224054)
- PRKDC gene mutant form results in increased susceptibility to [the compound co-treated with Phenytoin co-treated with Monocrotaline] (PMID 21224054)
- [the compound co-treated with Isoniazid] results in decreased expression of SLC10A1 protein (PMID 25886055)
- the compound inhibits the reaction [SLCO1A1 protein results in increased uptake of epyrifenacil metabolite] (PMID 34619012)
- the compound inhibits the reaction [SLCO1A4 protein results in increased uptake of epyrifenacil metabolite] (PMID 34619012)
- the compound inhibits the reaction [SLCO1B2 protein results in increased uptake of epyrifenacil metabolite] (PMID 34619012)
- [the compound co-treated with Cobicistat] results in increased expression of TNFRSF10B mRNA (PMID 33629115)

Effects on cell and tissue processes:
- the compound inhibits the reaction [humantenmine affects aerobic respiration] (PMID 38734219)
- the compound promotes the reaction [pirarubicin results in increased apoptotic process], in Lymphocytes, Cell Line, Tumor (PMID 9448109)
- the compound inhibits the reaction [Sirolimus results in increased autophagy], in Monocyte-Macrophage Precursor Cells, Cell Line, Tumor (PMID 18608530)
- the compound results in decreased bile acid secretion, in Hepatocytes, Cells, Cultured (PMID 27160211)
- [the compound results in decreased bile acid secretion] which results in decreased secretion of Taurocholic Acid, in Hepatocytes, Cells, Cultured (PMID 27160211)
- [the compound co-treated with Isoniazid] results in increased bilirubin transport, in Liver (PMID 25886055)
- the compound results in increased bilirubin transport, in Liver (PMID 25886055)
- the compound inhibits the reaction [Warfarin results in decreased blood coagulation], in Blood (PMID 24594507)
- the compound promotes the reaction [pirarubicin results in decreased cell cycle], in Lymphocytes, Cell Line, Tumor (PMID 9448109)
- the compound inhibits the reaction [1-Methyl-4-phenyl-1,2,3,6-tetrahydropyridine results in increased cell death], in Substantia Nigra (PMID 16515773)
- [the compound co-treated with Isoniazid] results in increased D-alanine:2-oxoglutarate aminotransferase activity, in Liver (PMID 25886055)
- the compound results in increased D-alanine:2-oxoglutarate aminotransferase activity, in Liver (PMID 25886055)
- dendrobine inhibits the reaction [[[Isoniazid co-treated with the compound] results in increased detection of oxidative stress] which results in decreased abundance of Glutathione], in Liver (PMID 32633153)
- dendrobine inhibits the reaction [[[Isoniazid co-treated with the compound] results in increased detection of oxidative stress] which results in increased abundance of Malondialdehyde], in Liver (PMID 32633153)
- [Isoniazid co-treated with the compound] results in increased detection of oxidative stress, in Liver (PMID 32633153)
- [[Isoniazid co-treated with the compound] results in increased detection of oxidative stress] which results in decreased abundance of Glutathione, in Liver (PMID 32633153)
- [[Isoniazid co-treated with the compound] results in increased detection of oxidative stress] which results in increased abundance of Malondialdehyde, in Liver (PMID 32633153)
- [the compound affects the susceptibility to Dietary Fats] which results in decreased fat pad development, in Gonads, Abdominal Fat (PMID 33412187)
- dendrobine inhibits the reaction [[Isoniazid co-treated with the compound] results in increased lipid droplet formation], in Liver (PMID 32633153)
- [Isoniazid co-treated with the compound] results in increased lipid droplet formation, in Liver (PMID 32633153)
- the compound results in decreased membrane lipid catabolic process, in Cerebral Cortex, Subcellular Fractions (PMID 16515773)
- the compound results in decreased membrane lipid catabolic process, in Corpus Striatum, Subcellular Fractions (PMID 16515773)
- the compound results in increased negative regulation of NLRP3 inflammasome complex assembly, in Microglia, Cell Line, Transformed (PMID 26086368)
- the compound inhibits the reaction [Dietary Fats results in increased positive regulation of adipose tissue development], in Body Regions (PMID 33412187)
- [the compound co-treated with Isoniazid] results in increased positive regulation of alkaline phosphatase activity, in Liver (PMID 25886055)
- the compound results in increased positive regulation of alkaline phosphatase activity, in Liver (PMID 25886055)
- [the compound co-treated with Isoniazid] results in increased positive regulation of bile acid biosynthetic process, in Liver (PMID 25886055)
- the compound results in increased positive regulation of bile acid biosynthetic process, in Liver (PMID 25886055)
- the compound inhibits the reaction [Rotenone results in increased positive regulation of cell death], in Microglia, Cell Line, Transformed (PMID 26086368)
- [[[the compound results in increased activity of NR1I2 protein] which results in increased activity of CYP3A4 protein] which results in increased metabolism of and results in increased activity of and results in increased susceptibility to Cobicistat] which results in increased positive regulation of cell death, in Liver, Hepatocytes (PMID 33629115)
- the compound inhibits the reaction [Rotenone results in decreased positive regulation of mitochondrial membrane potential], in Microglia, Cell Line, Transformed (PMID 26086368)
- [the compound co-treated with Isoniazid] results in increased positive regulation of necrotic cell death, in Liver (PMID 25886055)
- the compound results in increased positive regulation of necrotic cell death, in Liver (PMID 25886055)
- [the compound affects the susceptibility to Dietary Fats] which results in increased positive regulation of organ growth, in Liver (PMID 33412187)
- [[the compound co-treated with Isoniazid] results in increased positive regulation of reactive oxygen species biosynthetic process] which results in increased abundance of Malondialdehyde, in Liver (PMID 25886055)
- the compound inhibits the reaction [Rotenone results in increased positive regulation of reactive oxygen species biosynthetic process], in Microglia, Cell Line, Transformed (PMID 26086368)
- [the compound results in increased positive regulation of reactive oxygen species biosynthetic process] which results in increased abundance of Malondialdehyde, in Liver (PMID 25886055)
- the compound affects regulation of triglyceride metabolic process, in Liver (PMID 27806127)
- the compound affects regulation of triglyceride metabolic process, in Serum (PMID 27806127)
- the compound results in increased triterpenoid metabolic process, in Bile (PMID 32633501)
- [the compound results in increased triterpenoid metabolic process] results in increased abundance of [Glutathione binds to malealdehyde analog], in Bile (PMID 32633501)
- the compound inhibits the reaction [[INS protein co-treated with Dexamethasone co-treated with 1-Methyl-3-isobutylxanthine co-treated with Rosiglitazone co-treated with Indomethacin] results in increased white fat cell differentiation], in 3T3-L1 Cells (PMID 33412187)
- the compound results in decreased xenobiotic metabolic process, in Intestines, Microsomes (PMID 12695342)
- [the compound results in decreased xenobiotic metabolic process] which results in decreased chemical synthesis of 1-hydroxymethylmidazolam, in Intestines, Microsomes (PMID 12695342)
- [the compound results in decreased xenobiotic metabolic process] which results in decreased chemical synthesis of 4-hydroxymidazolam, in Intestines, Microsomes (PMID 12695342)
- [the compound results in decreased xenobiotic metabolic process] which results in decreased hydroxylation of Midazolam, in Intestines, Microsomes (PMID 12695342)

Compound: Rifampin (MeSH D012293)
